ZNF451 (zinc finger protein 451)
Signalling relations curated in SPIKE. Organism: Homo sapiens.

- Interacts with: FXR2 (IP) [PMID 16189514, 16713569]; PRPF40A (IP) [PMID 15231748, 16713569]; UBE2I (IP) [PMID 16189514, 16713569]; SNIP1 (Y2H) [PMID 15231748]; CALCOCO2 (Y2H) [PMID 16189514, 17145710]; CDC5L (Y2H) [PMID 17043677, 17145710]; CREB1 (Y2H) [PMID 20936779]; RNF40 (IP) [PMID 16189514]; RAP1GDS1 (IP) [PMID 16189514]